Pathway figure: The phosphoproteomics data
Paper: Combinatorial proteomic analysis of intercellular signaling applied to the CD28 T-cell costimulatory receptor. Ruijun Tian, et al. Proc Natl Acad Sci U S A. 2015 Mar 31;112(13):E1594-E1603. PMC4386406, F2
Possible Homo sapiens genes, matched automatically to the figure's text: CD28, PDK1, LAT, PLCG1, SHC1, BAD, ITK, GRB2, SOS1, VAV1, LCK, FLNA, CREB1, MTOR, CDC42, RAC1, BCL10, DOK1, NFKB1, SET

Caption: Pathway analysis of the phosphoproteomics data. (A) Pathway map of CD28 signaling-related proteins. The proteins with phosphorylation sites significantly regulated by CD28 inhibition are indicated. The pathway map was based on a previous report (). (B) Global canonical pathway analysis of significantly regulated phosphoproteins. Additive log2 ratio H/M of all phosphorylation sites associated with a pathway are presented.
